Left side:
- (2E,8Z,11Z,14Z,17Z)-eicosapentaenoyl-CoA [(2E,8Z,11Z,14Z,17Z)-icosapentaenoyl-CoA(4−)]: CHEBI:76458; formula C41H60N7O17P3S, charge -4; SMILES CC/C=C\C/C=C\C/C=C\C/C=C\CCCC/C=C/C(=O)SCCNC(=O)CCNC(=O)[C@H](O)C(C)(C)COP(=O)([O-])OP(=O)([O-])OC[C@H]1O[C@@H](n2cnc3c(N)ncnc32)[C@H](O)[C@@H]1OP(=O)([O-])[O-]
- NADPH [NADPH(4−)]: CHEBI:57783; formula C21H26N7O17P3, charge -4; SMILES NC(=O)C1=CN([C@@H]2O[C@H](COP(=O)([O-])OP(=O)([O-])OC[C@H]3O[C@@H](n4cnc5c(N)ncnc54)[C@H](OP(=O)([O-])[O-])[C@@H]3O)[C@@H](O)[C@H]2O)C=CC1
- H(+) [hydron]: CHEBI:15378; formula H, charge 1; SMILES [H+]
Right side:
- (8Z,11Z,14Z,17Z)-eicosatetraenoyl-CoA [(8Z,11Z,14Z,17Z)-icosatetraenoyl-CoA(4−)]: CHEBI:74265; formula C41H62N7O17P3S, charge -4; SMILES CC/C=C\C/C=C\C/C=C\C/C=C\CCCCCCC(=O)SCCNC(=O)CCNC(=O)[C@H](O)C(C)(C)COP(=O)([O-])OP(=O)([O-])OC[C@H]1O[C@@H](n2cnc3c(N)ncnc32)[C@H](O)[C@@H]1OP(=O)([O-])[O-]
- NADP(+) [NADP(3−)]: CHEBI:58349; formula C21H25N7O17P3, charge -3; SMILES NC(=O)c1ccc[n+]([C@@H]2O[C@H](COP(=O)([O-])OP(=O)([O-])OC[C@H]3O[C@@H](n4cnc5c(N)ncnc54)[C@H](OP(=O)([O-])[O-])[C@@H]3O)[C@@H](O)[C@H]2O)c1
Reaction SMILES (left to right): CC/C=C\C/C=C\C/C=C\C/C=C\CCCC/C=C/C(=O)SCCNC(=O)CCNC(=O)[C@H](O)C(C)(C)COP(=O)([O-])OP(=O)([O-])OC[C@H]1O[C@@H](N2C=NC3=C2N=CN=C3N)[C@H](O)[C@@H]1OP(=O)([O-])[O-].NC(=O)C1=CN([C@@H]2O[C@H](COP(=O)([O-])OP(=O)([O-])OC[C@H]3O[C@@H](N4C=NC5=C4N=CN=C5N)[C@H](OP(=O)([O-])[O-])[C@@H]3O)[C@@H](O)[C@H]2O)C=CC1.[H+]>>CC/C=C\C/C=C\C/C=C\C/C=C\CCCCCCC(=O)SCCNC(=O)CCNC(=O)[C@H](O)C(C)(C)COP(=O)([O-])OP(=O)([O-])OC[C@H]1O[C@@H](N2C=NC3=C2N=CN=C3N)[C@H](O)[C@@H]1OP(=O)([O-])[O-].NC(=O)C1=CC=C[N+]([C@@H]2O[C@H](COP(=O)([O-])OP(=O)([O-])OC[C@H]3O[C@@H](N4C=NC5=C4N=CN=C5N)[C@H](OP(=O)([O-])[O-])[C@@H]3O)[C@@H](O)[C@H]2O)=C1
Status: approved, chemically balanced.

Literature: PMID:12482854

These participants make up RHEA:39455: (2E,8Z,11Z,14Z,17Z)-eicosapentaenoyl-CoA + NADPH + H(+) = (8Z,11Z,14Z,17Z)-eicosatetraenoyl-CoA + NADP(+)
Gene Ontology function: GO:0019166 trans-2-enoyl-CoA reductase (NADPH) activity
Specific form of: a long-chain (2E)-enoyl-CoA + NADPH + H(+) = a long-chain 2,3-saturated fatty acyl-CoA + NADP(+) (RHEA:87663)
